Relations of Homo sapiens CD163L1 in Comparative Toxicogenomics Database, through Pathway Commons

CD163L1 is affected by Arsenic [PMID 36861143]; N(alpha)-methyl-L-tryptophan [PMID 31054353]; aflatoxin B1 [PMID 27153756]; all-trans-retinoic acid [PMID 33167477]; benzo[a]pyrene [PMID 20106945, 21632981, 27901495]; butanal [PMID 26079696, 30002397]; cisplatin [PMID 27392435]; cyclosporin A [PMID 25562108, 27989131]; dicrotophos [PMID 28302478]; heptanal [PMID 30002397]; hexanal [PMID 30002397]; hydroquinone O-beta-D-glucopyranoside [PMID 17103032]; methotrexate [PMID 24449571]; nonanal [PMID 30002397]; octanal [PMID 30002397]; pentanal [PMID 30002397]; propanal [PMID 30002397]; silicon dioxide [PMID 25895662]; temozolomide [PMID 31758290]; valproic acid [PMID 29154799]; vorinostat [PMID 27188386].